EC 5.3.99.5: thromboxane-A synthase

Other names: thromboxane synthase; thromboxane synthetase
Class: Isomerases (EC 5.-.-.-) > Intramolecular oxidoreductases (EC 5.3.-.-) > Other intramolecular oxidoreductases (EC 5.3.99.-)
Reaction catalysed:
- prostaglandin H2 = thromboxane A2
Rhea reactions: prostaglandin H2 = thromboxane A2 (RHEA:17137)
Comments:
- Converts prostaglandin H2 into thromboxane A2.
Cofactors recorded on its proteins: heme (8)
Pathways recorded on its proteins:
- Lipid metabolism; fatty acid metabolism (3)

Swiss-Prot proteins (8 in 6 organisms):
- Bos taurus (Bovine): TBXAS1 (Q2KIG5)
- Homo sapiens (Human): CYP2S1 (Q96SQ9), TBXAS1 (P24557)
- Macaca fascicularis (Crab-eating macaque) (Cynomolgus monkey): TBXAS1 (Q2PG45)
- Mus musculus (Mouse): Cyp2s1 (Q9DBX6), Tbxas1 (P36423)
- Rattus norvegicus (Rat): Tbxas1 (P49430)
- Sus scrofa (Pig): TBXAS1 (P47787)
